A tailoring enzyme of natural product biosynthesis.

Cofactors: Heme, NADP, Fe

Reaction 1: cyclization, oxidation. Oxidative cyclization
  CNC(C(=O)NC(CO)Cc1c[nH]c2ccccc12)C(C)C => CC(C)C1C(=O)NC(CO)Cc2c[nH]c3cccc(c23)N1C (Catalyses oxidation/cyclization of N-methyl-l-valyl-l-tryptophanol to (−)-indolactam V) [intermediate]
  reaction SMARTS: [#6:1]-[#7:2]-[#6:3](-[#6:7](=[#8:22])-[#7:8]-[#6:9](-[#6:20]-[#8:21])-[#6:10]-[#6:11]1:[#6:19]2:[#6:14](:[#6:15]:[#6:16]:[#6:17]:[#6:18]:2):[#7:13]:[#6:12]:1)-[#6:4](-[#6:6])-[#6:5]>>[#6:1]-[#7:2]1-[#6:18]2:[#6:17]:[#6:16]:[#6:15]:[#6:14]3:[#7:13]:[#6:12]:[#6:11](:[#6:19]:2:3)-[#6:10]-[#6:9](-[#6:20]-[#8:21])-[#7:8]-[#6:7](=[#8:22])-[#6:3]-1-[#6:4](-[#6:6])-[#6:5]
  evidence: Heterologous expression; doi:10.1021/np900481a

References: doi:10.1021/np900481a

The enzyme is LtxB, Cytochrome P450 (MITE MITE0000278; uniprot Q5V8A7, genpept AAT12284.1).